One subsystem of iEK1008, a genome-scale metabolic model of Mycobacterium tuberculosis H37Rv: 1 reaction and 1 gene.

1. Ornithine Decarboxylase, EC 4.1.1.17
   H+ + Ornithine -> CO2 + Putrescine  (cytosol)
   Genes: Rv2531c

Subsystem: Spermidine biosynthesis